Dioxin degradation (SABIO-RK pathway)
Class: Xenobiotics Biodegradation and Metabolism

1. NAD+ + cis-2,3-Dihydro-2,3-dihydroxybiphenyl <-> NADH + H+ + Biphenyl-2,3-diol
2. NAD+ + Coenzyme A + Acetaldehyde <-> NADH + H+ + Acetyl-CoA
   acetaldehyde dehydrogenase (acetylating) (EC 1.2.1.10): Burkholderia xenovorans bphI (P51015), TTHB246 (Q53WI0), bphJ (Q79AF6); Burkholderia xenovorans LB400 bphI (P51015), bphJ (Q79AF6); Clostridium beijerinckii; Thermus thermophilus bphI (P51015), TTHB247 (Q53WH9), TTHB246 (Q53WI0)
   butanal dehydrogenase (EC 1.2.1.57): Clostridium acetobutylicum
3. Pyruvate + Acetaldehyde <-> 4-Hydroxy-2-oxopentanoate
   4-hydroxy-2-oxovalerate aldolase (EC 4.1.3.39): Burkholderia xenovorans bphI (P51015), TTHB247 (Q53WH9); Burkholderia xenovorans LB400 bphI (P51015), bphJ (Q79AF6); Thermus thermophilus TTHB247 (Q53WH9), TTHB246 (Q53WI0), bphJ (Q79AF6)
   4-hydroxy-2-oxoheptanedioate aldolase (EC 4.1.2.52): Escherichia coli hpcH (Q47098)
   Aldehyde-lyases (EC 4.1.2): Escherichia coli hpcH (Q47098)
   4-hydroxy-4-methyl-2-oxoglutarate aldolase (EC 4.1.3.17): Pseudomonas putida Pput_1361 (A5W059)
   inhibitors (-): 2-Oxobutyrate; 2-Oxopentanoate; 4-Methyl-2-oxopentanoate; Glyoxylate; Oxalate; Pyruvate
   cofactors: Ca2+; Co2+; Coenzyme A; Mg2+; Mn2+; NAD+; NADH; NADP+; Ni2+
4. 1,1,1-Trichloro-2,2-bis(4-chlorophenyl)ethane <-> HCl + 1,1-Dichloro-2,2-bis(4-chlorophenyl)ethylene
5. NAD+ + cis-2,3-Dihydro-2,3-dihydroxy-4'-chlorobiphenyl <-> NADH + H+ + 2,3-Dihydroxy-4'-chlorobiphenyl
6. O2 + 2,2',3-Trihydroxybiphenyl <-> 2-Hydroxy-6-oxo-6-(2-hydroxyphenyl)-hexa-2,4-dienoate
7. O2 + 2,2',3-Trihydroxydiphenylether <-> 2-Hydroxy-6-oxo-6-(2-hydroxyphenoxy)-hexa-2,4-dienoate
8. O2 + 2'-Aminobiphenyl-2,3-diol <-> 2-Hydroxy-6-oxo-(2'-aminophenyl)-hexa-2,4-dienoate
9. O2 + Biphenyl-2,3-diol <-> 2-Hydroxy-6-oxo-6-phenylhexa-2,4-dienoate
   biphenyl-2,3-diol 1,2-dioxygenase (EC 1.13.11.39): Burkholderia xenovorans LB400 bphC (P47228)
   3,4-dihydroxy-9,10-secoandrosta-1,3,5(10)-triene-9,17-dione 4,5-dioxygenase (EC 1.13.11.25): Mycobacterium tuberculosis
10. O2 + 1,1-Dichloro-2,2-bis(4-chlorophenyl)ethylene <-> 1,1-Dichloro-2-(dihydroxy-4'-chlorophenyl)-2-(4'-chlorophenyl)ethylene
11. O2 + 2,3-Dihydroxy-4'-chlorobiphenyl <-> 2-Hydroxy-6-oxo-6-(4'-chlorophenyl)-hexa-2,4-dienoate
12. H2O + 2-Hydroxy-6-oxo-6-(2-hydroxyphenyl)-hexa-2,4-dienoate <-> 2-Hydroxy-2,4-pentadienoate + Salicylate
13. H2O + 2-Hydroxy-6-oxo-6-(2-hydroxyphenoxy)-hexa-2,4-dienoate <-> 2-Hydroxymuconate + Catechol
14. H2O + 2-Hydroxy-6-oxo-(2'-aminophenyl)-hexa-2,4-dienoate <-> 2-Hydroxy-2,4-pentadienoate + Anthranilate
15. H2O + 2-Hydroxy-6-oxo-6-phenylhexa-2,4-dienoate <-> Benzoate + 2-Hydroxy-2,4-pentadienoate
   2,6-dioxo-6-phenylhexa-3-enoate hydrolase (EC 3.7.1.8): Burkholderia cepacia bphD (Q2VLB9); Burkholderia xenovorans bphD (P47229); Burkholderia xenovorans LB400 bphD (P47229); Mycobacterium tuberculosis hsaD (P9WNH5)
   inhibitors (-): 2,4-Dihydroxy-6-oxo-6-phenylhexa-2,4-dienoate; 2-Hydroxy-3-chloro-6-oxo-6-phenylhexa-2,4-dienoate; 2-Hydroxy-4-chloro-6-oxo-6-phenylhexa-2,4-dienoate
16. O2 + 1,1-Dichloro-2-(dihydroxy-4'-chlorophenyl)-2-(4'-chlorophenyl)ethylene <-> 6-Oxo-2-hydroxy-7-(4'-chlorophenyl)-3,8,8-trichloroocta-2E,4E,7E-trienoate
17. H2O + 2-Hydroxy-6-oxo-6-(4'-chlorophenyl)-hexa-2,4-dienoate <-> 2-Hydroxy-2,4-pentadienoate + 4-Chlorobenzoate
   2,6-dioxo-6-phenylhexa-3-enoate hydrolase (EC 3.7.1.8): Burkholderia cepacia bphD (Q2VLB9)
18. H2O + 2-Hydroxy-2,4-pentadienoate <-> 4-Hydroxy-2-oxopentanoate
   2-oxopent-4-enoate hydratase (EC 4.2.1.80): Burkholderia xenovorans LB400 mhpD (Q13VU0); Escherichia coli mhpD (P77608)
   inhibitors (-): Oxalate; Pyruvate
   cofactors: Mg2+; Mn2+
19. 2-Hydroxymuconate <-> (Z)-5-Oxohex-2-enedioate
   2-hydroxymuconate tautomerase (EC 5.3.2.6): Bacillus subtilis ywhB (P70994); Leptothrix cholodnii Lcho_3339 (B1Y2E4); Pseudomonas putida xylH (Q01468)
20. H2O + 6-Oxo-2-hydroxy-7-(4'-chlorophenyl)-3,8,8-trichloroocta-2E,4E,7E-trienoate <-> 2-(4'-Chlorophenyl)-3,3-dichloropropenoate + 2-Hydroxy-3-chloropenta-2,4-dienoate
21. (Z)-5-Oxohex-2-enedioate <-> CO2 + 2-Hydroxy-2,4-pentadienoate
22. H2O + (Z)-5-Oxohex-2-enedioate <-> CO2 + 4-Hydroxy-2-oxopentanoate
23. 2-(4'-Chlorophenyl)-3,3-dichloropropenoate <-> 4-Chlorophenyl acetate